Organism: Bos taurus
Type: enzyme
General function: Involved in melanocyte stimulating hormone receptor act
Specific function: Receptor for MSH (alpha, beta) and ACTH. Does not seem to be active with gamma-MSH. The activity of this receptor is mediated by G proteins which activate adenylate cyclase. Could be involved in spermatogenesis.

## Associated metabolites
Adenosine monophosphate

Protein: Melanocyte-stimulating hormone receptor (gene MC1R, UniProt P47798, BMDBP01815)